Organism: Homo sapiens
Type: enzyme
Location: Secreted
General function: Involved in lactose synthase activity
Specific function: Regulatory subunit of lactose synthase, changes the substrate specificity of galactosyltransferase in the mammary gland making glucose a good acceptor substrate for this enzyme. This enables LS to synthesize lactose, the major carbohydrate component of milk. In other tissues, galactosyltransferase transfers galactose onto the N-acetylglucosamine of the oligosaccharide chains in glycoproteins.
Domains: Lys (PF00062)

Reactions:
reaction R00503 (experimental data)

Pathways:
Congenital disorder of glycosylation CDG-IId (SMP00579); Galactose metabolism (map00052); GLUT-1 deficiency syndrome (SMP00580); Lactose Synthesis (SMP00444)

Associated metabolites:
D-Glucose; Alpha-Lactose; Uridine 5'-diphosphate; Uridine diphosphategalactose; beta-Lactose

Gene Ontology:
Biological process: induction of apoptosis; cell-cell signaling; defense response to bacterium; lactose biosynthetic process; signal transduction
Cellular component: extracellular space
Function: cation binding; catalytic activity; transferase activity; udp-glycosyltransferase activity; transferase activity, transferring glycosyl groups; udp-galactosyltransferase activity; lactose synthase activity; binding; calcium ion binding; metal ion binding; ion binding
Molecular function: lactose synthase activity; calcium ion binding
Process: primary metabolic process; carbohydrate metabolic process; oligosaccharide metabolic process; metabolic process; disaccharide metabolic process; lactose metabolic process; lactose biosynthetic process

References:
PMID 15489334, PMID 18780401, PMID 6285305, PMID 2954544, PMID 5049057, PMID 1401360, PMID 1920433, PMID 8366079, PMID 9537992, PMID 10080897, PMID 15866226

Protein: Alpha-lactalbumin (gene LALBA, UniProt P00709, HMDBP00372); also called Lactose synthase B protein, Lysozyme-like protein 7